Possible Homo sapiens genes, matched automatically to the figure's text: FADD, BID, CASP8, CASP9, CASP3

Caption: Simplified outline showing key proteins within the extrinsic and intrinsic apoptotic pathways in response to extra- and intracellular stress. Generally, death domain-containing receptors including CD95 (APO-1/Fas) can be activated in response to external signals (such as Fas ligand), which triggers the activity of the extrinsic apoptosis pathway through the Fas-associated death domain (FADD). This pathway is mediated by recruitment and activation of caspase-8 (Pro-casp 8), an initiator caspase, in the death-inducing signaling complex followed by direct cleavage of downstream effector caspases such as caspase-3 (casp 3). Thus, casp 8 is an important pro-apoptotic protein for the extrinsic apoptotic pathway. Initiation of the intrinsic apoptosis pathway results from intracellular stress, leading to mitochondrial damage that is characterized by the loss of mitochondrial membrane potential (Δψm) and cytochrome c (cyt c) release. This triggers activation of initiator caspase-9 (casp 9) and ultimately results in activation of effector caspases, such as caspase 3 (casp 3), that mediates the cleavage of poly(ADP-ribose) polymerase (PARP) and finally leads to apoptosis. Additionally, endoplasmic reticulum stress that can be mediated by oxidative stress elevates intracellular calcium (Ca2+) release that subsequently mediates calpain cleavage, leading to the activation of caspase-4 (casp 4), which mediates the cleavage of casp 9, casp 3, and PARP, and finally leads to apoptosis.
Paper: Crosstalk Between Apoptosis and Autophagy: Molecular Mechanisms and Therapeutic Strategies in Cancer. Abdelouahid El-Khattouti, et al. J Cell Death. 2013;6:37-55. PMC4147769, F1
Pathway figure: Simplified outline showing key proteins within the extrinsic and intrinsic apoptotic pathways in response to extra- and intracellular stress
